Caption: Synapse of the serotonergic pathway in the context of Parkinson’s disease pathogenesis. Dopaminergic neurons projecting from the substantia nigra to the striatum are degenerated in the process of Parkinson’s disease pathogenesis. Hence, serotonergic neurons originating in raphe nuclei take over the conversion of levodopa to dopamine. Serotonin is produced in these neurons as well. Both neurotransmitters are packaged into vesicles and released into the synaptic cleft via endocytosis. Both serotonin and dopamine then act on the postsynaptic neurons in the striatum. Serotonin has an inhibitory effect while dopamine acts in an excitatory manner. Serotonin is re-uptaken into the pre-synaptic neuron via the serotonin transporter. Simultaneously, the release of serotonin is also slowed down via the pre-synaptic serotonin receptors. Serotonergic pre-synaptic neurons do not possess the autoregulatory machinery to fine-tune the dopamine release. This means that the inhibiting feedback loop is lacking and dopamine is released from serotonergic neurons in an uncontrolled and unregulated manner.
Paper: Serotonin-Related Functional Genetic Variants Affect the Occurrence of Psychiatric and Motor Adverse Events of Dopaminergic Treatment in Parkinson’s Disease: A Retrospective Cohort Study. Sara Redenšek, et al. J Pers Med. 2022 Feb;12(2):266. PMC8875505, F1
Pathway figure: Serotonin-Related Functional Genetic Variants Affect the Occurrence of Psychiatric and Motor Adverse Events of Dopaminergic Treatment in Parkinson’s Disease: A Retrospective Cohort Study
